One subsystem of OptFlux repository model iCAC490, a genome-scale metabolic model of Clostridium acetobutylicum ATCC 824: 2 reactions and 2 genes.

reaction | equation | compartment | EC | gene rule | PMID
L-Allothreonine acetaldehyde-lyase | L-Allothreonine → Glycine + Acetaldehyde | cytoplasm | 4.1.2.5 | CAC3420 | -
glycine synthase | NAD+ + Glycine + 0.98 H+ + Tetrahydrofolate → NADH + CO2 + NH3 + 5,10-Methylenetetrahydrofolate | cytoplasm | - | Unassigned | -

Subsystem: glycine, serine and threonine metabolism